MNXR121594: UDP-4-amino-4,6-dideoxy-N-acetyl-beta-L-altrosamine transaminase

Reaction: UDP-4-amino-alpha-D-fucose (MNXM1100905) + 2-oxoglutarate (MNXM1368744) = UDP-4-dehydro-6-deoxy-alpha-D-glucose (MNXM1371495) + L-glutamate (MNXM741173)
Mass and charge balanced.
Compounds:
- UDP-4-amino-alpha-D-fucose (MNXM1100905; chebi:232296), C15H24N3O15P2, charge -1, SMILES C[C@H]1O[C@H](OP(=O)([O-])OP(=O)([O-])OC[C@H]2O[C@@H](N3C=CC(=O)NC3=O)[C@H](O)[C@@H]2O)[C@H](O)[C@@H](O)[C@H]1[NH3+]
- 2-oxoglutarate (MNXM1368744; chebi:16810), C5H4O5, charge -2, SMILES O=C([O-])CCC(=O)C(=O)[O-]
- UDP-4-dehydro-6-deoxy-alpha-D-glucose (MNXM1371495; chebi:85329), C15H20N2O16P2, charge -2, SMILES C[C@H]1O[C@H](OP(=O)([O-])OP(=O)([O-])OC[C@H]2O[C@@H](N3C=CC(=O)NC3=O)[C@H](O)[C@@H]2O)[C@H](O)[C@@H](O)C1=O
- L-glutamate (MNXM741173; chebi:29985), C5H8NO4, charge -1, SMILES [NH3+][C@@H](CCC(=O)[O-])C(=O)[O-]
EC numbers: 2.6.1.92 (UDP-4-amino-4,6-dideoxy-N-acetyl-beta-L-altrosamine transaminase)

The same reaction in each source database:
- MetaCyc RXN-18319: UDP-4-amino-D-fucose + 2-oxoglutarate <=> UDP-4-dehydro-6-deoxy-alpha-D-glucose + L-glutamate
- Rhea 82787: UDP-4-amino-alpha-D-fucose + 2-oxoglutarate = UDP-4-dehydro-6-deoxy-alpha-D-glucose + L-glutamate
- ModelSEED rxn48228: 2-Oxoglutarate + UDP-4-amino-D-fucose = L-Glutamate + UDP-4-oxo-6-deoxy-D-glucose
